sortase A
EC 3.4.22.70
Class: Hydrolases > Acting on peptide bonds (peptidases) > Cysteine endopeptidases
Also called: SrtA; SrtA protein; SrtA sortase

## Reaction
* The enzyme catalyses a cell wall sorting reaction in which a surface protein with a sorting signal containing a LPXTG motif is cleaved between the Thr and Gly residue. The resulting threonine carboxyl end of the protein is covalently attached to a pentaglycine cross-bridge of peptidoglycan.

## Comment
* In peptidase family C60.

## Orthologs
* sortase A (srtA, K07284)

## History
* EC 3.4.22.70 created 2009

## References
* Ton-That H et al. Purification and characterization of sortase, the transpeptidase that cleaves surface proteins of Staphylococcus aureus at the LPXTG motif. Proc Natl Acad Sci U S A 96:12424-9 (1999) PMID:10535938
* Zong Y et al. Crystal structures of Staphylococcus aureus sortase A and its substrate complex. J Biol Chem 279:31383-9 (2004) PMID:15117963
* Race PR et al. Crystal structure of Streptococcus pyogenes sortase A: implications for sortase mechanism. J Biol Chem 284:6924-33 (2009) PMID:19129180
